Carbamoyl-phosphate synthase large chain (gene CARB, UniProt C0M756, HMDBP12520); also called Carbamoyl-phosphate synthetase ammonia chain

Organism: Streptococcus equi subsp. equi 4047
EC: 6.3.4.16, 6.3.5.5
Domains: CPSase_L_D2 (PF02786), CPSase_L_D3 (PF02787), MGS (PF02142)

Pathways
Alanine, aspartate and glutamate metabolism (map00250); Biosynthesis of cofactors (map01240); L-arginine biosynthesis; Pyrimidine metabolism (map00240); UMP biosynthesis via de novo pathway

Associated metabolites
Carbamoyl

Gene Ontology
Biological process: arginine biosynthetic process; 'de novo' UMP biosynthetic process
Molecular function: metal ion binding; ATP binding; carbamoyl-phosphate synthase (glutamine-hydrolyzing) activity

References
PMID 19325880